Caption: Putative biosynthetic pathway of Erythrina alkaloids. Erythrina alkaloids are isoquinoline-type, forming a component of the phenylalanine precursor. The pathway begins with branches initiated with 4-HPP and tyrosine, which by enzymatic action form 4-HPAA and dopamine, respectively, producing intermediate (s)-norcoclaurine and coclaurine. The CYP80B3 part (S)-methylnorlaudanosoline will be formed and is one of the crucial points in the chemical cascade of Erythrina alkaloids, as part of it may generate a bifurcation to (S)-norreticuline (pathways in green) and norprotosinomenine (pathways in pink). Pathways in yellow color represent the alkaloids annotated in this study (in accordance with Table S1); Dotted arrows indicate reactions not yet fully established; Blue transcripts were identified in our transcriptome data set according to the Blastx result. Structures of the seven glycosylated alkaloids , , , , , , are shown in . Abbreviations: 4-HPP, 4-Hydroxyphenylpyruvate; 4-HPAA, 4-hydroxyphenylacetaldehyde; TYDC, TYROSINE/DOPA DECARBOXYLASE; TAT, TYROSINE AMINOTRANSFERASE; NCS, NORCOCLAURINE SYNTHASE; 6OMT, (S)-NORCOCLAURINE 6-O-METHYLTRANSFERASE; 7OMT, (R,S)-RETICULINE 7-O-METHYLTRANSFERASE; CYP80B3, (S)-N-METHYLCOCLAURINE 3′-HYDROXYLASE; 4OMT, 3′-HYDROXY-N-METHYL-(S)-COCLAURINE 4′-O-METHYLTRANSFERASE; N4OMT, NORBELLADINE 4′-O-METHYLTRANSFERASE; CNMT, (S)-COCLAURINE N-METHYLTRANSFERASE; BBE, BERBERINE BRIDGE ENZYME; CYP719B1, SALUTARIDINE SYNTHASE; CYP712A2, (S)-STYLOPINE SYNTHASE; SALR, SALUTARIDINE REDUCTASE; SALAT, SALUTARIDINOL 7-O-ACETYLTRANSFERASE; CYP96T1, NOROXOMARITIDINE SYNTHASE; T6ODM, THEBAINE 6-O-DEMETHYLASE; COR, NADPH-DEPENDENT CODEINONE REDUCTASE; SARED, SANGUINARINE REDUCTASE.
Paper: Erythrina velutina Willd. alkaloids: Piecing biosynthesis together from transcriptome analysis and metabolite profiling of seeds and leaves. Daisy Sotero Chacon, et al. J Adv Res. 2021 Dec;34:123-136. PMC8655131, F3
Pathway figure: Erythrina velutina Willd. alkaloids: Piecing biosynthesis together from transcriptome analysis and metabolite profiling of seeds and leaves
